Reaction: (R)-3-(aryl)lactoyl-CoA hydro-lyase
KEGG reaction R12489

[Equation]
(R)-3-(Indol-3-yl)lactoyl-CoA <=> 3-(Indol-3-yl)acryloyl-CoA + H2O

[Compounds]
- H2O (C00001, H2O)
- (R)-3-(Indol-3-yl)lactoyl-CoA (C22206, C32H45N8O18P3S)
- 3-(Indol-3-yl)acryloyl-CoA (C22207, C32H43N8O17P3S)

[Enzymes]
- (R)-3-(aryl)lactoyl-CoA dehydratase (EC 4.2.1.175)

[Cross-references]
- RHEA: 60115
